Organism: Synechococcus sp. (strain JA-3-3Ab) (Cyanobacteria bacterium Yellowstone A-Prime)

Sub-pathway: chorismate from D-erythrose 4-phosphate and phosphoenolpyruvate
Step 4 of 7: Shikimate dehydrogenase (NADP(+)), gene aroE (CYA_2729), UniProt Q2JRC6, EC 1.1.1.25
  shikimate + NADP(+) = 3-dehydroshikimate + NADPH + H(+) [RHEA:17737]
  Function: Involved in the biosynthesis of the chorismate, which leads to the biosynthesis of aromatic amino acids. Catalyzes the reversible NADPH linked reduction of 3-dehydroshikimate (DHSA) to yield shikimate (SA).
  Evidence for the pathway: by sequence model
Step 5 of 7: Shikimate kinase, gene aroK (CYA_2646), UniProt Q2JRJ6, EC 2.7.1.71
  shikimate + ATP = 3-phosphoshikimate + ADP + H(+) [RHEA:13121]
  Cofactors: Mg(2+)
  Location: Cytoplasm
  Function: Catalyzes the specific phosphorylation of the 3-hydroxyl group of shikimic acid using ATP as a cosubstrate.
  Evidence for the pathway: by sequence model
Step 6 of 7: 3-phosphoshikimate 1-carboxyvinyltransferase, gene aroA (CYA_2296), UniProt Q2JSF1, EC 2.5.1.19
  3-phosphoshikimate + phosphoenolpyruvate => 5-O-(1-carboxyvinyl)-3-phosphoshikimate + phosphate [RHEA:21256]
  Location: Cytoplasm
  Evidence for the pathway: by sequence model
Step 7 of 7: Chorismate synthase, gene aroC (CYA_0336), UniProt Q2JXD0, EC 4.2.3.5
  5-O-(1-carboxyvinyl)-3-phosphoshikimate = chorismate + phosphate [RHEA:21020]
  Cofactors: FMNH2
  Function: Catalyzes the anti-1,4-elimination of the C-3 phosphate and the C-6 proR hydrogen from 5-enolpyruvylshikimate-3-phosphate (EPSP) to yield chorismate, which is the branch point compound that serves as the starting substrate for the three terminal pathways of aromatic amino acid biosynthesis. This reaction introduces a second double bond into the aromatic ring system.
  Evidence for the pathway: by sequence model

Pathway: chorismate biosynthesis (metabolic intermediate biosynthesis) in Synechococcus sp. (strain JA-3-3Ab) (Cyanobacteria bacterium Yellowstone A-Prime).
